iHN637: Pentose Phosphate Pathway
Organism: Clostridium ljungdahlii DSM 13528
4 reactions and 7 genes.

1. Phosphogluconate dehydrogenase (GND), EC 1.1.1.44, 1.1.1.351
   6-Phospho-D-gluconate + NADP+ -> CO2 + NADPH + D-Ribulose 5-phosphate  (cytosol)
   Genes: CLJU_RS05685

2. Transketolase (TKT1), EC 2.2.1.1
   Alpha-D-Ribose 5-phosphate + D-Xylulose 5-phosphate <-> Glyceraldehyde 3-phosphate + Sedoheptulose 7-phosphate  (cytosol)
   Genes: (CLJU_RS01495 and CLJU_RS01500) or (CLJU_RS12720 and CLJU_RS12725)

3. Transaldolase (TALA), EC 2.2.1.2
   Glyceraldehyde 3-phosphate + Sedoheptulose 7-phosphate <-> D-Erythrose 4-phosphate + D-Fructose 6-phosphate  (cytosol)
   Genes: CLJU_RS12790 or CLJU_RS19520

4. Transketolase (TKT2), EC 2.2.1.1
   D-Erythrose 4-phosphate + D-Xylulose 5-phosphate <-> D-Fructose 6-phosphate + Glyceraldehyde 3-phosphate  (cytosol)
   Genes: (CLJU_RS01495 and CLJU_RS01500) or (CLJU_RS12720 and CLJU_RS12725)

Genes: CLJU_RS05685, CLJU_RS12790, CLJU_RS19520, CLJU_RS01495, CLJU_RS01500, CLJU_RS12720, CLJU_RS12725